# The DUF2860 Putative Beta Barrel Porin (DUF2860) Family (TC 9.B.167)

Transporter Classification Database family. Class 9: Incompletely Characterized Transport Systems; subclass 9.B: Putative transport proteins. 3 transport systems.

9.B.167.1.1  DUF2860 protein of 306 aas, an N-terminal signal sequence and 14 putative TMSs.
  Example: Uncharacterized protein of Geobacter sulfurreducens [Proteobacteria]
  Protein: Q74F19 - Uncharacterized protein - Geobacter sulfurreducens (strain ATCC 51573 / DSM 12127 / PCA) - 1 TMS

9.B.167.1.2  DUF2860 protein of 308 aas, an N-terminal signal sequence and 12 putative β-strands.
  Example: DUF2860 protein of Flexistipes sinusarabici [Deferribacteres]
  Protein: F8E5F4 - Uncharacterized protein - Flexistipes sinusarabici (strain DSM 4947 / MAS 10) - 4 TMS

9.B.167.1.3  DUF2860 protein of 317 aas with an N-terminal signal sequence and 14 putative β-strands.
  Example: DUF2860 protein of Vibrio splendidus [Proteobacteria]
  Protein: A3UXB5 - Putative uncharacterized protein - Vibrio splendidus 12B01 - 1 TMS